Automatic matches of the figure's words to Homo sapiens gene names (unchecked): IRF6, ARHGAP29, CDH1

Caption: An Irf6-dependent pathway regulating keratinocyte migration. IRF6 regulates Arhgap29, a GTPase-activating protein that promotes the hydrolysis of GTP to GDP, thus returning RhoA to an inactive state. In the absence of IRF6, Arhgap29 levels are decreased, leading to increased activity of RhoA, increased prominence of stress fibers and impaired cellular migration. Blocking the Rho-associated protein kinase ROCK rescues IRF6-dependent migration. IRF6 could also negatively regulate E-cadherin to promote migration.
Paper: Interferon regulatory factor 6 regulates keratinocyte migration. Leah C. Biggs, et al. J Cell Sci. 2014 Jul 1;127(13):2840-2848. PMC4075356, F6
Pathway figure: An Irf6-dependent pathway regulating keratinocyte migration
